Organism: Deinococcus geothermalis (strain DSM 11300 / CIP 105573 / AG-3a)

Sub-pathway: XMP from xanthine
Step 1 of 1: Xanthine phosphoribosyltransferase, gene xpt (Dgeo_0491), UniProt Q1J141, EC 2.4.2.22
  XMP + diphosphate = xanthine + 5-phospho-alpha-D-ribose 1-diphosphate [RHEA:10800]
  Location: Cytoplasm
  Function: Converts the preformed base xanthine, a product of nucleic acid breakdown, to xanthosine 5'-monophosphate (XMP), so it can be reused for RNA or DNA synthesis.
  Evidence for the pathway: by sequence model

Pathway: XMP biosynthesis via salvage pathway (purine metabolism) in Deinococcus geothermalis (strain DSM 11300 / CIP 105573 / AG-3a).
